# CDC42BPA (CDC42 binding protein kinase alpha)

Organism: Homo sapiens
Source: iPTMnet

Substrates (phosphorylation sites) (7):
- CDC42BPA (CDC42 binding protein kinase alpha): S222 (neXtProt); S234 (neXtProt); T240 (neXtProt); T403 (neXtProt); S222 (UniProt); S234 (UniProt); T240 (UniProt); PMID 11283256
- LIMK1 (LIM domain kinase 1): T508 (HPRD); PMID 10559936, 10652353, 11340065
- LIMK2 (LIM domain kinase 2): T526 (HPRD); T505 (HPRD); T505 (neXtProt); PMID 11340065
- MSN (moesin): T558 (neXtProt); PMID 10947843
- MYL2 (myosin light chain 2): S19 (HPRD); PMID 9418861
- MYL9 (myosin light chain 9): S20 (neXtProt); S20 (SIGNOR); T19 (SIGNOR); PMID 21457715, 19851336
- PPP1R12C (protein phosphatase 1 regulatory subunit 12C): T560 (HPRD); T560 (neXtProt); PMID 11399775, 18077418
